API 2
Mus musculus, Comparative Toxicogenomics Database, MeSH C111224

Effects on cell and tissue processes:
- API 2 results in increased positive regulation of cell death, in Mammary Glands, Animal, Cells, Cultured (PMID 25330770)
